A biochemical reaction

[Equation]
Protoviolaceinic acid + Oxygen + NADH + H+ <=> Violaceinic acid + NAD+ + H2O

[Compounds]
  H2O (C00001, H2O)
  NAD+ (C00003, C21H28N7O14P2)
  NADH (C00004, C21H29N7O14P2)
  Oxygen (C00007, O2)
  H+ (C00080, H)
  Protoviolaceinic acid (C21134, C21H15N3O3)
  Violaceinic acid (C21135, C21H15N3O4)

[Substrate-product pairs]
  Protoviolaceinic acid / Violaceinic acid (RC03365)

[Pathways]
  Staurosporine biosynthesis (map00404)
  Metabolic pathways (map01100)
  Biosynthesis of secondary metabolites (map01110)

Name of this reaction: protoviolaceinate,NADH:O2 oxidoreductase
KEGG reaction R11373

[Enzymes]
  violacein synthase (EC 1.14.13.224)

[Orthologs]
  violacein synthase (vioC, K20090)

[Cross-references]
  RHEA: 49655
